# PurR regulon

Organism: Bacillus pumilus SAFR-032
Source: RegPrecise 3
Regulator type: Transcription factor
Regulation mode: repressor
Size: 26 genes in 10 operons
Method: comparative genomics reconstruction; positions are relative to the first gene's start codon

Regulated operons:
Operon xpt-pbuX
  Site: AAAAACGAACGTTT-(16)-TTAAGTTCGGTATT at -301 (score 8.9)
  xpt (BPUM_1944): Xanthine phosphoribosyltransferase (EC 2.4.2.22)
  pbuX (BPUM_1943): Xanthine permease
Operon purR-yabJ
  Site: AAATCCGTATATTA-(16)-AATTATTCGGGTTC at -57 (score 8.8)
  purR (BPUM_0031): Transcriptional repressor of the purine biosinthesis, PurR family
  yabJ (BPUM_0032): Translation initiation inhibitor, yjgF family
Operon purE-purK-purB-purC-purS-purQ-purL-purF-purM-purN-purH-purD
  Site: AAATCCGAACATTA-(16)-GATTGTTCGATAAA at -352 (score 8.6)
  purE (BPUM_0596): Phosphoribosylaminoimidazole carboxylase catalytic subunit (EC 4.1.1.21)
  purK (BPUM_0597): Phosphoribosylaminoimidazole carboxylase ATPase subunit (EC 4.1.1.21)
  purB (BPUM_0598): Adenylosuccinate lyase (EC 4.3.2.2)
  purC (BPUM_0599): Phosphoribosylaminoimidazole-succinocarboxamide synthase (EC 6.3.2.6)
  purS (BPUM_0600): Phosphoribosylformylglycinamidine synthase, PurS subunit (EC 6.3.5.3)
  purQ (BPUM_0601): Phosphoribosylformylglycinamidine synthase, glutamine amidotransferase subunit (EC 6.3.5.3)
  purL (BPUM_0602): Phosphoribosylformylglycinamidine synthase, synthetase subunit (EC 6.3.5.3)
  purF (BPUM_0603): Amidophosphoribosyltransferase (EC 2.4.2.14)
  purM (BPUM_0604): Phosphoribosylformylglycinamidine cyclo-ligase (EC 6.3.3.1)
  purN (BPUM_0605): Phosphoribosylglycinamide formyltransferase (EC 2.1.2.2)
  purH (BPUM_0606): IMP cyclohydrolase (EC 3.5.4.10) / Phosphoribosylaminoimidazolecarboxamide formyltransferase (EC 2.1.2.3)
  purD (BPUM_0607): Phosphoribosylamine--glycine ligase (EC 6.3.4.13)
Operon nusB-folD
  Site: ATTTCCGAATCATA-(16)-AATGATTCGTTTTT at -145 (score 8.2)
  nusB (BPUM_2164): Transcription termination factor
  folD (BPUM_2163): Methylenetetrahydrofolate dehydrogenase (NADP+) (EC 1.5.1.5) / Methenyltetrahydrofolate cyclohydrolase (EC 3.5.4.9)
Operon purA
  Site: TAAAACGAACAAAA-(16)-TAATGTTCGGCTTT at -128 (score 9.3)
  purA (BPUM_3693): Adenylosuccinate synthetase (EC 6.3.4.4)
Operon pbuO
  Site: TAAAACGAATATTA-(17)-TAATGTTCGTAAAT at -55 (score 9.1)
  pbuO (BPUM_2646): Xanthine/uracil/thiamine/ascorbate permease family protein
Operon pbuG
  Site: TAAGACGAATGAAG-(16)-AAATGTTCGCTTTT at -329 (score 8.5)
  pbuG (BPUM_0592): Hypoxanthine/guanine permease PbuG
Operon glyA
  Site: AATATTGAATGATG-(17)-GAATATTCGGTTTT at -157 (score 8.1)
  glyA (BPUM_3335): Serine hydroxymethyltransferase (EC 2.1.2.1)
Operon gcvT-gcvPA-gcvPB
  Site: AAAAGCGAACGATA-(17)-AAATGTTAATGATT at -464 (score 7.8)
  gcvT (BPUM_2189): Aminomethyltransferase (glycine cleavage system T protein) (EC 2.1.2.10)
  gcvPA (BPUM_2188): Glycine dehydrogenase [decarboxylating] (glycine cleavage system P1 protein) (EC 1.4.4.2)
  gcvPB (BPUM_2187): Glycine dehydrogenase [decarboxylating] (glycine cleavage system P2 protein) (EC 1.4.4.2)
Operon steT
  Sites: TAAAATTAACATTA-(17)-TATTGTTCGTTTTT at -205 (score 8.4); AAATCAGAAAATTT-(17)-CTAAAATCGTATTA at -103 (score 6.5)
  steT (BPUM_1179): Serine/threonine exchanger SteT

Biological process: Purine metabolism
Effector: 5-phosphoribosyl 1-pyrophosphate
Regulator family: PurR
Regulator locus tag: BPUM_0031
Regulog: PurR - Bacillales
